GPBAR1-mediated signaling via G-alpha-s ("stimulatory", activating adenylate cyclase) following activation by cholate (Human).
GO-CAM causal activity model. Organism: Homo sapiens.
Gene products: ADCY6, GNAS, GPBAR1

Steps, upstream to downstream:
1. G protein-coupled bile acid receptor activity, enabled by GPBAR1 [direct assay: PMID 12524422]
   input: GNAS [PMID 32698187]
   occurs in: plasma membrane [PMID 12524422]
   part of: adenylate cyclase-activating G protein-coupled bile acid receptor signaling pathway [PMID 32698187]
   small-molecule activator (+): cholate
   directly positively regulates (+) step 2 (GNAS G protein activity) [direct assay: PMID 37963465]
2. G protein activity, enabled by GNAS [direct assay: PMID 17110384]
   occurs in: cytoplasmic side of plasma membrane [PMID 12135370]
   part of: adenylate cyclase-activating G protein-coupled bile acid receptor signaling pathway [PMID 32698187]
   directly positively regulates (+) step 3 (ADCY6 adenylate cyclase activity) [direct assay: PMID 17110384]
3. adenylate cyclase activity, enabled by ADCY6 [direct assay: PMID 17916776, PMID 23842570]
   output: 3',5'-cyclic AMP [PMID 17916776, PMID 23842570]
   part of: adenylate cyclase-activating G protein-coupled receptor signaling pathway [PMID 17110384]